Organism: Homo sapiens
Category: Metabolite Pathway / Metabolic

## Summary
Technetium Tc-99m medronate is a drug that is not metabolized by the human body as determined by current research and biotransformer analysis. Technetium Tc-99m medronate passes through the liver and is then excreted from the body mainly through the kidney.

## Proteins
Solute carrier organic anion transporter family member 1B1 (SLCO1B1, Q9Y6L6)

## Compounds and other labels in the diagram
Liver

## References
PMID 29126136, PMID 10358072, PMID 10601278, PMID 10644574

Pathway: Technetium Tc-99m medronate Drug Metabolism (SMP0130512, PW132180)